Reaction: 2-hydroxy-3-carboxy-6-oxo-7-methylocta-2,4-dienoate carboxy-lyase
KEGG reaction R05377

## Equation
2-Hydroxy-3-carboxy-6-oxo-7-methylocta-2,4-dienoate <=> 2-Hydroxy-6-oxo-7-methylocta-2,4-dienoate + CO2

## Compounds
CO2 (C00011, CO2)
2-Hydroxy-3-carboxy-6-oxo-7-methylocta-2,4-dienoate (C06581, C10H12O6)
2-Hydroxy-6-oxo-7-methylocta-2,4-dienoate (C06582, C9H12O4)

## Substrate-product pairs
2-Hydroxy-3-carboxy-6-oxo-7-methylocta-2,4-dienoate / 2-Hydroxy-6-oxo-7-methylocta-2,4-dienoate (RC00779)

## Pathways
Xylene degradation (map00622)
Metabolic pathways (map01100)
Microbial metabolism in diverse environments (map01120)
Degradation of aromatic compounds (map01220)

## Modules
Cumate degradation, p-cumate => 2-oxopent-4-enoate + 2-methylpropanoate (M00539)

## Enzymes
(EC 4.1.1.-)

## Orthologs
HCOMODA/2-hydroxy-3-carboxy-muconic semialdehyde decarboxylase (cmtD, dhbB, K10622)

## Cross-references
RHEA: 42575
